Pathway: phospholipid metabolism
Organism: Ruegeria pomeroyi (strain ATCC 700808 / DSM 15171 / DSS-3) (Silicibacter pomeroyi)

Class: Lipid metabolism

Member: Phosphate acyltransferase, gene plsX (SPO2493), UniProt Q5LQJ6, EC 2.3.1.274
  a fatty acyl-[ACP] + phosphate = an acyl phosphate + holo-[ACP] [RHEA:42292]
  Location: Cytoplasm
  Evidence for the pathway: by sequence model
Member: Glycerol-3-phosphate acyltransferase, gene plsY (SPO0283), UniProt Q5LX62, EC 2.3.1.275
  an acyl phosphate + sn-glycerol 3-phosphate = a 1-acyl-sn-glycero-3-phosphate + phosphate [RHEA:34075]
  Location: Cell inner membrane; Multi-pass membrane protein
  Function: Catalyzes the transfer of an acyl group from acyl-phosphate (acyl-PO(4)) to glycerol-3-phosphate (G3P) to form lysophosphatidic acid (LPA). This enzyme utilizes acyl-phosphate as fatty acyl donor, but not acyl-CoA or acyl-ACP.
  Evidence for the pathway: by sequence model
